SynGO synapse annotation of Hip1r
GO-CAM causal activity model. Organism: Rattus norvegicus.
Rationale: Fig.7: "Subcellular distribution of rHIP1R protein in the rat brain and comparison with that of huntingtin." - "The rHIP1R immunoreactive protein of 120 kDa was detected in the total homogenate, P1 (cell debris and nuclei), the synaptosome and the SPM fractions. The rHIP1R-immunoreactive protein was enriched in the SPM fraction and a faint band was detected in the synaptosome fraction, but was not present in the PSD fraction that was obtained after Triton X-100 treatment and Triton X-100-KCl washing of SPM. " Fig.9: "Electron microscopic examination of rHIP1R in the rat cerebral cortex" - "Immunoreactivities were observed in the cytoplasmic structures in the spines including PSDs and structures which were attached or very close to PSD and apart from PSD (Fig. 9)." - "The presynaptic terminals were constantly negative for staining." Note: the patches in the postsynapse may be the endocytic zone (see PMID:11564758) but this is not demonstrated.. Experimental description: - "Subcellular fractions of the forebrain were prepared from Wistar rats..." - " Immunohistochemical examination: Brains from Wistar rats (6 weeks old) w..."

Annotated activities:
1. activity of Hip1r [PMID 12650982]
   occurs in: postsynapse (part of glutamatergic synapse (part of cerebral cortex)) [PMID 12650982]

Gene products: Hip1r